trehalose monomycolate:AGP 5-mycolyltransferase
KEGG reaction R13278

Equation
Trehalose monomycolate + AGP <=> alpha,alpha-Trehalose + mAGP

Compounds
alpha,alpha-Trehalose (C01083, C12H22O11)
AGP (C17481)
Trehalose monomycolate (C22876, C22H38O13R(R1))
mAGP (C22879)

Substrate-product pairs
alpha,alpha-Trehalose / Trehalose monomycolate (RC00041)

Pathways
Mycolic acid biosynthesis (map00074)
Arabinogalactan biosynthesis - Mycobacterium (map00572)
Metabolic pathways (map01100)

Modules
Mycolic acid biosynthesis, meromycolic acid + alpha-carboxyacyl-CoA + trehalose => TMM => TDM/mAGP/GMM (M00887)

Enzymes
(EC 2.3.1.-)

Orthologs
diacylglycerol O-acyltransferase / trehalose O-mycolyltransferase / mycolyltransferase Ag85 (fbp, K18851)

Comment
general reaction

References
Takayama K et al. Pathway to synthesis and processing of mycolic acids in Mycobacterium tuberculosis. Clin Microbiol Rev 18:81-101 (2005) PMID:15653820
Backus KM et al. The three Mycobacterium tuberculosis antigen 85 isoforms have unique substrates  and activities determined by non-active site regions. J Biol Chem 289:25041-53 (2014) PMID:25028517
Dulberger CL et al. The mycobacterial cell envelope - a moving target. Nat Rev Microbiol 18:47-59 (2020) PMID:31728063
Goins CM et al. Mycolyltransferase from Mycobacterium tuberculosis in covalent complex with  tetrahydrolipstatin provides insights into antigen 85 catalysis. J Biol Chem 293:3651-3662 (2018) PMID:29352107
